killer cell lectin-like receptor subfamily K member 1
KEGG ortholog K06728
Symbol: KLRK1, CD314

Pathways
- Natural killer cell mediated cytotoxicity (map04650)
- Malaria (map05144)

Functional classification
- KEGG Orthology (KO) > Brite Hierarchies > Protein families: signaling and cellular processes > CD molecules
- KEGG Orthology (KO) > Brite Hierarchies > Protein families: signaling and cellular processes > Lectins
- CD molecules > Proteins
- Lectins > C-Type lectins > NK cell receptors

Genes in model organisms
- Homo sapiens (human): KLRC4-KLRK1, KLRK1
- Mus musculus (house mouse): Klrk1
- Rattus norvegicus (rat): Klrk1

References
- Houchins JP et al. DNA sequence analysis of NKG2, a family of related cDNA clones encoding type II integral membrane proteins on human natural killer cells. J Exp Med 173:1017-20 (1991) PMID:2007850
- Vivier E et al. Lymphocyte activation via NKG2D: towards a new paradigm in immune recognition? Curr Opin Immunol 14:306-11 (2002) doi:10.1016/S0952-7915(02)00337-0
